Relations of Homo sapiens STK19 in PhosphoSitePlus, through Pathway Commons

STK19 controls phosphorylation of NRAS [PMID 30712867, 32156748].